Compound: Alisol A
KEGG compound C17459

## Properties
* Formula: C30H50O5
* Exact mass: 490.3658
* Mol weight: 490.71

## Classification
* Phytochemical compounds > Terpenoids > Triterpenoids (C30) > Protostanes

## Cross-references
* CAS: 19885-10-0
* PubChem: 96023807
* ChEBI: 81103
* KNApSAcK: C00029662
* J-GLOBAL: J16.650B
